1 reaction in ModelSEED biochemistry, ordered through shared intermediates.

1. dimethyl diselenide => Se-Methylselenocysteine
  RXN-11063.c, rxn21363

The MetaCyc pathway above is seleno-amino acid detoxification and volatilization III.
Classes: Selenium Metabolism; Seleno-Amino Acid Detoxification; Other Amino Acid Biosynthesis; Detoxification; Inorganic Nutrient Metabolism; Amino Acid Biosynthesis; Degradation/Utilization/Assimilation
Contained in: superpathway of seleno-compound metabolism